Curated chemical-gene interactions, Comparative Toxicogenomics Database
Organism: Pediculus humanus capitis

Effects on cell and tissue processes:
- the compound results in increased positive regulation of chemorepellent activity (PMID 26494014)

Compound: 4-methylcyclohexanol (MeSH C035973)
